bromuconazole
Homo sapiens, Comparative Toxicogenomics Database, MeSH C573694

Interactions in context:
- bromuconazole inhibits the reaction [[6-fluorotestosterone co-treated with Norgestrel] binds to and results in increased activity of AR protein] (PMID 33049310)
- bromuconazole binds to and results in increased activity of ESR1 protein (PMID 33049310)
- bromuconazole binds to and results in increased activity of NR1I2 protein (PMID 33049310)
- bromuconazole binds to and results in increased activity of PPARG protein (PMID 33049310)
